Regulon: CadR-PbrR regulon
Species: Acinetobacter baumannii AB0057
Database: RegPrecise 3
Biological process: Lead resistance; Cadmium resistance
Effector: Lead ion, (Pb2+); Cadmium, ion (Cd2+)
Regulator family: MerR
Regulator locus tag: AB57_1124
Regulog: CadR-PbrR - Moraxellaceae
Regulator type: Transcription factor
Regulation mode: activator
Size: 3 genes in 2 operons
Method: comparative genomics reconstruction; positions are relative to the first gene's start codon

Regulated operons:
Operon czcD2-lspA
  Site: ACATTATAGCTACTATATAGT at -61 (score 5.2)
  czcD2 (AB57_0301): Co/Zn/Cd efflux protein
  lspA (AB57_0302): Lipoprotein signal peptidase (EC 3.4.23.36)
Operon czcD
  Site: ACTCTGGAGCTACTCAAGGGT at -57 (score 5.4)
  czcD (AB57_1125): Co/Zn/Cd efflux protein
